# Oxygen-insensitive NAD(P)H nitroreductase (nfnB, b0578, UniProt P38489); also called Dihydropteridine reductase, FMN-dependent nitroreductase

Organism: Escherichia coli K-12 MG1655
EC: 1.7.1.-, 1.5.1.34, 1.6.5.2
General function: Involved in oxidoreductase activity
Specific function: Reduction of a variety of nitroaromatic compounds using NADH (and to lesser extent NADPH) as source of reducing equivalents; two electrons are transferred. Capable of reducing nitrofurazone, quinones and the anti-tumor agent CB1954 (5- (aziridin-1-yl)-2,4-dinitrobenzamide). The reduction of CB1954 results in the generation of cytotoxic species

## Reactions
Trinitrotoluene + 2 NADPH + 2 Hydrogen ion <=> 4-Hydroxylamino-2,6-dinitrotoluene + 2 NADP + Water
Trinitrotoluene + 2 NADH + 2 Hydrogen ion <=> 4-Hydroxylamino-2,6-dinitrotoluene + 2 NAD + Water
Trinitrotoluene + 2 NADH + 2 Hydrogen ion <=> 2-Hydroxylamino-4,6-dinitrotoluene + 2 NAD + Water

## Metabolites
6,7-Dihydropteridine; Hydrogen ion; NAD; NADH; NADP; NADPH; Tetrahydropteridine; Water

## Gene Ontology
Function: catalytic activity; oxidoreductase activity

## References
PMID 1472094, PMID 9278503, PMID 16738553, PMID 12954054, PMID 9298646, PMID 11491290, PMID 7813889, PMID 8905232, PMID 11020276, PMID 15684426, PMID 3060113, PMID 8947835